Synergistically Anti-Multiple Myeloma Effects: Flavonoid, Non-Flavonoid Polyphenols, and Bortezomib
Synergistically Anti-Multiple Myeloma Effects: Flavonoid, Non-Flavonoid Polyphenols, and Bortezomib. Kaixi Ding, et al. Biomolecules. 2022 Nov;12(11):1647. PMC9687375, F7

The combination of curcumin and BTZ synergistically enhances the effect on MM apoptosis by regulating multiple signaling pathways. Curcumin+BTZ synergistically enhanced apoptosis through potent inhibition of IL-6-induced JNK/STAT and MAPK/ERK, as well as NF-κB. Additional inhibition of the Notch1 signaling pathway by curcumin increased the expression of caspase3 protein and PARP and therefore enhanced apoptosis. Abbreviations: BTZ: bortezomib; NF-κB: Nuclear factor-kappa-B; MAPK/ERK: mitogen-activated protein kinases/extracellular signal-regulated kinases; MM: Multiple myeloma; Notch1: Neurogenic locus notch homolog protein 1; JAK/STAT: Janus kinases/signal transducer and activator of transcription proteins; PARP: Poly (ADP-ribose) polymerase.

Possible Homo sapiens genes, matched automatically to the figure's text: NOTCH1, JAK1, JAK2, JAK3, TYK2, SOAT1, STAT1, STAT2, STAT3, STAT4, STAT6, STAT5A, STAT5B, PARP1, COL11A2, PARP2, PARP3, PARP4, PARP6, PARP8, PARP9, PARP10, PARP11, PARP12, PARP14, PARP15, PARP16, TNKS, TNKS2, TIPARP, CASC3, IL6, MAPK1, MAPK3, MAPK11, MAPK12, MAPK13, MAPK14, MAPK8, MAPK9, MAPK10, EPHB2, NFKB1
